MNXR94804: 2 hydroxymethyl phenol transport inout via proton symport

Reaction: PMF (MNXM01) [side 1] + salicyl alcohol (MNXM1855) [side 1] = PMF (MNXM01) [side 2] + salicyl alcohol (MNXM1855) [side 2]
Mass and charge balanced. Transport between compartments.
Compounds:
- PMF (MNXM01; mnx:PMF), H, charge 1, SMILES [H+]
- salicyl alcohol (MNXM1855; chebi:16464), C7H8O2, charge 0, SMILES OCC1=C(O)C=CC=C1

The same reaction in each source database:
- BiGG 2HXMPt6 (2 hydroxymethyl phenol transport inout via proton symport): H+ [cytosol] + 2  Hydroxymethyl phenol C7H8O2 [cytosol] = H+ [extracellular] + 2  Hydroxymethyl phenol C7H8O2 [extracellular]
- ModelSEED rxn05472 (2-(hydroxymethyl)phenol transport in/out via proton symport; 2HXMPt6): H+ [outside] + Saligenin [outside] = H+ [inside] + Saligenin [inside]
